Nef mediated downregulation of CD28 cell surface expression

Organism: Homo sapiens
Source: Reactome R-HSA-164939; GO: negative regulation of defense response to virus (GO:0050687)

Parent pathway: Nef-mediates down modulation of cell surface receptors by recruiting them to clathrin adapters

Down-regulation of CD28 receptors involves a dileucine-based motif in the second disordered loop of Nef, which connects Nef to adaptor protein (AP) complex, which is a part of cellular endocytosis machinery. Nef induces accelerated endocytosis of CD28 via clathrin-coated pits followed by lysosomal degradation.
PMID: 11285224, 12486136

Steps in order:

Step 1: Formation of Nef CD28 cytoplasmic tail complex
Down-regulation of CD28 receptors involves a dileucine-based motif in the second disordered loop of Nef, which connects Nef to adaptor protein (AP) complex, which is a part of cellular endocytosis machinery.
Equation: CD28 [plasma membrane] + myristoylated nef [cytosol] -> Nef:CD28 Complex [plasma membrane]
Where:
  myristoylated nef: with N-myristoylglycine at 1
  Nef:CD28 Complex = complex of CD28, myristoylated nef
PMID: 11285224
Followed by: step 2

Step 2: Formation of Nef:Cd28:Clathrin-coated Pit Adapter Protein complex
Nef induces accelerated endocytosis of CD28 via clathrin-coated pits.
Equation: AP2M1 + Nef:CD28 Complex -> CD28:Nef:Clathrin-coated Pit Adapter Protein Complex
Location: plasma membrane
Where:
  CD28:Nef:Clathrin-coated Pit Adapter Protein Complex = complex of AP2M1, Nef:CD28 Complex
PMID: 11285224
Followed by: step 3

Step 3: Internalization of Nef:CD28:Clathrin-Coated Pit Adapter Protein Complex
Once Nef has induced endocytosis of CD28, CD28 containing vesicles are targeted for lysosomal degradation.
Equation: CD28:Nef:Clathrin-coated Pit Adapter Protein Complex [plasma membrane] -> CD28:Nef:Clathrin-coated Pit Adapter Protein [cytosol]
Where:
  CD28:Nef:Clathrin-coated Pit Adapter Protein = complex of AP2M1, CD28, myristoylated nef
PMID: 11285224

Participating genes (2): AP2M1, CD28
HIV-1 M:B_HXB2R genes: nef